Curated chemical-gene interactions, Comparative Toxicogenomics Database (part 8 of 19)
Organism: Rattus norvegicus

- MIR363 mRNA promotes the reaction [the compound results in decreased expression of PIK3CA mRNA] (PMID 33857584)
- [the compound Chloride results in increased abundance of the compound] which results in increased expression of MIR377 mRNA (PMID 33652105)
- [the compound Chloride results in increased abundance of the compound] which results in increased expression of MIR423 mRNA (PMID 33652105)
- [the compound Chloride results in increased abundance of the compound] which results in increased expression of MIR425 mRNA (PMID 33652105)
- [the compound Chloride results in increased abundance of the compound] which results in increased expression of MIR434 mRNA (PMID 33652105)
- [the compound Chloride results in increased abundance of the compound] which affects the expression of MIR463 mRNA (PMID 39119833)
- [the compound Chloride results in increased abundance of the compound] which affects the expression of MIR465 mRNA (PMID 39119833)
- [the compound Chloride results in increased abundance of the compound] which results in increased expression of MIR471 mRNA (PMID 33652105)
- [the compound Chloride results in increased abundance of the compound] which results in increased expression of MIR489 mRNA (PMID 33652105)
- [the compound Chloride results in increased abundance of the compound] which affects the expression of MIR497 mRNA (PMID 39119833)
- [the compound Chloride results in increased abundance of the compound] which results in increased expression of MIR499A mRNA (PMID 33652105)
- [the compound Chloride results in increased abundance of the compound] which results in increased expression of MIR500 mRNA (PMID 33652105)
- [the compound Chloride results in increased abundance of the compound] which results in increased expression of MIR503 mRNA (PMID 33652105)
- [the compound Chloride results in increased abundance of the compound] which results in increased expression of MIR505 mRNA (PMID 33652105)
- [the compound Chloride results in increased abundance of the compound] which results in decreased expression of MIR532 mRNA (PMID 33652105)
- [the compound Chloride results in increased abundance of the compound] which results in increased expression of MIR532 mRNA (PMID 33652105)
- [the compound Chloride results in increased abundance of the compound] which affects the expression of MIR539 mRNA (PMID 39119833)
- [the compound Chloride results in increased abundance of the compound] which results in increased expression of MIR541 mRNA (PMID 33652105)
- [the compound Chloride results in increased abundance of the compound] which results in increased expression of MIR598 mRNA (PMID 33652105)
- [the compound Chloride results in increased abundance of the compound] which results in decreased expression of MIR615 mRNA (PMID 33652105)
- [the compound Chloride results in increased abundance of the compound] which results in increased expression of MIR628 mRNA (PMID 33652105)
- [the compound Chloride results in increased abundance of the compound] which results in increased expression of MIR653 mRNA (PMID 33652105)
- [the compound Chloride results in increased abundance of the compound] which results in increased expression of MIR667 mRNA (PMID 33652105)
- [the compound Chloride results in increased abundance of the compound] which results in increased expression of MIR678 mRNA (PMID 33652105)
- [the compound Chloride results in increased abundance of the compound] which results in increased expression of MIR761 mRNA (PMID 33652105)
- [the compound Chloride results in increased abundance of the compound] which results in increased expression of MIR802 mRNA (PMID 33652105)
- [the compound Chloride results in increased abundance of the compound] which results in increased expression of MIR874 mRNA (PMID 33652105)
- [the compound Chloride results in increased abundance of the compound] which results in increased expression of MIR881 mRNA (PMID 33652105)
- [the compound Chloride results in increased abundance of the compound] which affects the expression of MIR92A2 mRNA (PMID 33652105)
- [the compound Chloride results in increased abundance of the compound] which results in increased expression of MIR92B mRNA (PMID 33652105)
- [the compound Chloride results in increased abundance of the compound] which affects the expression of MIR98 mRNA (PMID 39119833)
- [the compound Chloride results in increased abundance of the compound] which results in increased expression of MIR98 mRNA (PMID 33652105)
- [the compound Chloride results in increased abundance of the compound] which results in increased expression of MIRLET7G mRNA (PMID 33652105)
- [the compound Chloride results in increased abundance of the compound] which results in increased expression of MIRLET7I mRNA (PMID 33652105)
- [the compound Chloride results in increased abundance of the compound] which results in decreased expression of MKI67 protein (PMID 26935153)
- Grape Seed Extract inhibits the reaction [[the compound Chloride results in increased abundance of the compound] which results in decreased expression of MKI67 protein] (PMID 26935153)
- [the compound Chloride results in increased abundance of the compound] which results in decreased expression of MKKS mRNA (PMID 39012411)
- [the compound Chloride results in increased abundance of the compound] which results in increased expression of MLC1 mRNA (PMID 39012411)
- [the compound Chloride results in increased abundance of the compound] which results in increased expression of MLPH mRNA (PMID 39012411)
- [the compound Chloride results in increased abundance of the compound] which results in increased expression of MLXIPL mRNA (PMID 39012411)
- [the compound Chloride results in increased abundance of the compound] which results in decreased expression of MME protein (PMID 34558789)
- [the compound Chloride results in increased abundance of the compound] which results in increased expression of MMP10 mRNA (PMID 39012411)
- carvacrol inhibits the reaction [the compound results in increased expression of MMP13 mRNA] (PMID 35316447)
- [the compound Chloride results in increased abundance of the compound] which results in increased expression of MMP3 mRNA (PMID 39012411)
- carvacrol inhibits the reaction [the compound results in increased expression of MMP9 mRNA] (PMID 35316447)
- Ipratropium promotes the reaction [Formoterol Fumarate inhibits the reaction [the compound results in increased activity of MMP9 protein]] (PMID 20826145)
- [the compound Chloride results in increased abundance of the compound] which results in decreased expression of MN1 mRNA (PMID 39012411)
- [the compound Chloride results in increased abundance of the compound] which results in decreased expression of MPC1 mRNA (PMID 39012411)
- bergenin inhibits the reaction [the compound results in increased activity of MPO protein] (PMID 37949422)
- [the compound Chloride results in increased abundance of the compound] which results in increased activity of MPO protein (PMID 31639282, 33280922, 38712533)
- carvacrol inhibits the reaction [the compound results in increased expression of MPO protein] (PMID 35316447)
- Fatty Acids, Omega-3 inhibits the reaction [[[nickel chloride results in increased abundance of Nickel] co-treated with [the compound Chloride results in increased abundance of the compound]] results in increased activity of MPO protein] (PMID 31639282)
- [[nickel chloride results in increased abundance of Nickel] co-treated with [the compound Chloride results in increased abundance of the compound]] results in increased activity of MPO protein (PMID 31639282)
- [the compound Chloride results in increased abundance of the compound] which results in decreased expression of MPPE1 mRNA (PMID 39012411)
- [the compound Chloride results in increased abundance of the compound] which results in increased expression of MPZL3 mRNA (PMID 39012411)
- [the compound Chloride results in increased abundance of the compound] which results in increased expression of MREG mRNA (PMID 39012411)
- [the compound Chloride results in increased abundance of the compound] which results in increased expression of MRGPRB5 mRNA (PMID 39012411)
- [the compound Chloride results in increased abundance of the compound] which results in increased expression of MS4A10 mRNA (PMID 39012411)
- [the compound Chloride results in increased abundance of the compound] which results in increased expression of MSANTD4 mRNA (PMID 39012411)
- [the compound Chloride results in increased abundance of the compound] which results in decreased expression of MSC mRNA (PMID 39012411)
- [the compound Chloride results in increased abundance of the compound] which results in decreased expression of MSH5 mRNA (PMID 39012411)
- [the compound Chloride results in increased abundance of the compound] which results in increased expression of MT1 mRNA (PMID 31390532)
- [the compound Chloride results in increased abundance of the compound] which results in increased expression of MT1 protein (PMID 31390532)
- Chlorogenic Acid inhibits the reaction [[the compound Chloride results in increased abundance of the compound] which results in increased expression of MT1 mRNA] (PMID 31390532)
- Chlorogenic Acid inhibits the reaction [[the compound Chloride results in increased abundance of the compound] which results in increased expression of MT1 protein] (PMID 31390532)
- Quercetin promotes the reaction [the compound results in increased expression of MT1 mRNA] (PMID 16226777)
- Selenium inhibits the reaction [the compound results in increased expression of MT1 mRNA] (PMID 20238111)
- [Zinc co-treated with Selenium] inhibits the reaction [the compound results in increased expression of MT1 mRNA] (PMID 20238111)
- Zinc inhibits the reaction [the compound results in increased expression of MT1 mRNA] (PMID 20238111)
- 1-hydroxy-2-oxo-3,3-bis(2-aminoethyl)-1-triazene promotes the reaction [the compound results in increased expression of MT1A mRNA] (PMID 11311571)
- [Butyrates co-treated with the compound] results in increased expression of MT1A mRNA (PMID 1597404)
- MT1A protein results in decreased susceptibility to the compound (PMID 16516943, 17443291)
- [sodium propionate co-treated with the compound] results in increased expression of MT1A mRNA (PMID 1597404)
- Quercetin promotes the reaction [the compound results in increased expression of MT2 mRNA] (PMID 16226777)
- Acetylcysteine inhibits the reaction [[[the compound Chloride results in increased abundance of the compound] which co-treated with hydroquinone] results in increased expression of MT2A mRNA] (PMID 33188856)
- Acetylcysteine inhibits the reaction [[the compound Chloride results in increased abundance of the compound] which results in increased expression of MT2A mRNA] (PMID 33188856)
- [[the compound Chloride results in increased abundance of the compound] which co-treated with hydroquinone] results in increased expression of MT2A mRNA (PMID 33188856)
- [the compound Chloride results in increased abundance of the compound] which results in increased expression of MT2A mRNA (PMID 33188856, 39012411)
- MT2A protein results in decreased susceptibility to the compound (PMID 17443291)
- MT3 protein results in increased susceptibility to the compound (PMID 20371971)
- [the compound Chloride results in increased abundance of the compound] which results in decreased expression of MTMR10 mRNA (PMID 39012411)
- [the compound Chloride results in increased abundance of the compound] which results in decreased expression of MTMR4 mRNA (PMID 39012411)
- Sitagliptin Phosphate inhibits the reaction [the compound results in increased phosphorylation of MTOR protein] (PMID 33453244)
- [the compound Chloride results in increased abundance of the compound] which results in decreased expression of MXD4 mRNA (PMID 39012411)
- [the compound Chloride results in increased abundance of the compound] which results in decreased expression of MXRA8 mRNA (PMID 39012411)
- [the compound Chloride results in increased abundance of the compound] which results in decreased expression of MYBPC3 mRNA (PMID 39012411)
- Cycloheximide promotes the reaction [the compound results in increased expression of MYC mRNA] (PMID 1696944)
- Dactinomycin inhibits the reaction [the compound results in increased expression of MYC mRNA] (PMID 1696944)
- agomelatine inhibits the reaction [[the compound Chloride results in increased abundance of the compound] which results in increased expression of MYD88 protein] (PMID 36356678)
- [the compound Chloride results in increased abundance of the compound] which results in increased expression of MYD88 protein (PMID 36356678)
- TEMPOL-H inhibits the reaction [the compound results in increased expression of MYD88 mRNA] (PMID 39522715)
- [the compound Chloride results in increased abundance of the compound] which results in increased expression of MYF5 mRNA (PMID 39012411)
- [the compound Chloride results in increased abundance of the compound] which results in increased expression of MYH1 mRNA (PMID 39012411)
- Gallic Acid inhibits the reaction [the compound results in increased expression of MYH7 mRNA] (PMID 34237468)
- [the compound Chloride results in increased abundance of the compound] which results in increased expression of MYO1G mRNA (PMID 39012411)
- [the compound Chloride results in increased abundance of the compound] which results in increased expression of MYOC mRNA (PMID 39012411)
- [the compound Chloride results in increased abundance of the compound] which results in increased expression of NAA40 mRNA (PMID 39012411)
- [the compound Chloride results in increased abundance of the compound] which results in increased expression of NABP1 mRNA (PMID 39012411)
- [the compound Chloride results in increased abundance of the compound] which results in increased activity of NAGLU protein (PMID 33280922)
- [the compound Chloride results in increased abundance of the compound] which results in decreased expression of NAMPT mRNA (PMID 39012411)
- [the compound Chloride results in increased abundance of the compound] which results in increased expression of NAT8 mRNA (PMID 39012411)
- [the compound Chloride results in increased abundance of the compound] which results in decreased expression of NBL1 mRNA (PMID 39012411)
- [the compound Chloride results in increased abundance of the compound] which results in decreased expression of NCOA6 mRNA (PMID 39012411)
- [the compound Chloride results in increased abundance of the compound] which results in decreased expression of NDST2 mRNA (PMID 39012411)
- [the compound Chloride results in increased abundance of the compound] which results in decreased expression of NECTIN2 mRNA (PMID 39012411)
- [the compound Chloride results in increased abundance of the compound] which results in decreased expression of NEK1 mRNA (PMID 39012411)
- [the compound Chloride results in increased abundance of the compound] which results in increased expression of NEK11 mRNA (PMID 39012411)
- [the compound Chloride results in increased abundance of the compound] which results in decreased expression of NES mRNA (PMID 39012411)
- [the compound Chloride results in increased abundance of the compound] which results in increased expression of NEU2 mRNA (PMID 39012411)
- [the compound Chloride results in increased abundance of the compound] which results in decreased expression of NF2 mRNA (PMID 39012411)
- [Acetylcysteine co-treated with the compound] results in decreased expression of NFE2L2 mRNA (PMID 34711021)
- agomelatine inhibits the reaction [[the compound Chloride results in increased abundance of the compound] which results in decreased expression of NFE2L2 mRNA] (PMID 37819390)
- Ascorbic Acid promotes the reaction [the compound results in increased expression of NFE2L2 protein] (PMID 22008531)
- Bacitracin promotes the reaction [[the compound Chloride results in increased abundance of the compound] which results in increased expression of NFE2L2 mRNA] (PMID 30696534)
- brusatol inhibits the reaction [[the compound Chloride results in increased abundance of the compound] which affects the localization of NFE2L2 protein] (PMID 34695510)
- [the compound Chloride results in increased abundance of the compound] which affects the expression of NFE2L2 mRNA (PMID 34695510)
- [the compound Chloride results in increased abundance of the compound] which results in decreased expression of NFE2L2 mRNA (PMID 32781062, 37819390, 38595292)
- [the compound Chloride results in increased abundance of the compound] which results in decreased expression of NFE2L2 protein (PMID 36718047, 36868496, 38595292)
- [the compound Chloride results in increased abundance of the compound] which results in increased expression of and affects the localization of NFE2L2 protein (PMID 34695510)
- [the compound Chloride results in increased abundance of the compound] which results in increased expression of NFE2L2 mRNA (PMID 30696534)
- [the compound Chloride results in increased abundance of the compound] which results in increased expression of NFE2L2 protein (PMID 30696534)
- [the compound co-treated with bergenin] results in increased expression of and affects the localization of NFE2L2 protein (PMID 37949422)
- [the compound co-treated with galangin] results in increased expression of NFE2L2 protein (PMID 35384154)
- [the compound co-treated with Plant Preparations] results in increased expression of NFE2L2 mRNA (PMID 22995158)
- the compound results in increased expression of and results in increased localization of NFE2L2 protein (PMID 17573173)
- chrysin inhibits the reaction [the compound results in decreased expression of NFE2L2 mRNA] (PMID 37224935)
- dendropanoxide inhibits the reaction [[the compound Chloride results in increased abundance of the compound] which results in decreased expression of NFE2L2 protein] (PMID 36718047)
- morin inhibits the reaction [the compound results in decreased expression of NFE2L2 protein] (PMID 38238535)
- NFE2L2 protein affects the reaction [[the compound Chloride results in increased abundance of the compound] which results in increased expression of NQO1 protein] (PMID 34695510)
- NFE2L2 protein affects the reaction [[the compound Chloride results in increased abundance of the compound] which results in increased expression of SQSTM1 protein] (PMID 34695510)
- Silymarin inhibits the reaction [[the compound Chloride results in increased abundance of the compound] which results in decreased expression of NFE2L2 protein] (PMID 36718047)
- Sitagliptin Phosphate inhibits the reaction [the compound results in decreased expression of NFE2L2 protein] (PMID 33453244)
- Triiodothyronine inhibits the reaction [[the compound Chloride results in increased abundance of the compound] which results in decreased expression of NFE2L2 protein] (PMID 36868496)
- ursodoxicoltaurine affects the reaction [[the compound Chloride results in increased abundance of the compound] which results in increased expression of NFE2L2 protein] (PMID 30696534)
- ursodoxicoltaurine promotes the reaction [[the compound Chloride results in increased abundance of the compound] which results in increased expression of NFE2L2 mRNA] (PMID 30696534)
- wogonin inhibits the reaction [[the compound Chloride results in increased abundance of the compound] which results in decreased expression of NFE2L2 mRNA] (PMID 32781062)
- [the compound Chloride results in increased abundance of the compound] which results in decreased expression of NFIB mRNA (PMID 39012411)
- chrysin inhibits the reaction [the compound results in increased expression of NFKB1 mRNA] (PMID 37224935)
- TEMPOL-H inhibits the reaction [the compound results in increased expression of NFKB1 mRNA] (PMID 39522715)
- Butylated Hydroxytoluene inhibits the reaction [the compound results in decreased phosphorylation of NFKBIA protein] (PMID 16478757)
- U 78517F inhibits the reaction [the compound results in decreased phosphorylation of NFKBIA protein] (PMID 16478757)
- [the compound Chloride results in increased abundance of the compound] which results in decreased expression of NGF mRNA (PMID 39012411)
- the compound inhibits the reaction [NGF protein results in increased uptake of Calcium] (PMID 1374475)
- [the compound Chloride results in increased abundance of the compound] which results in increased expression of NINJ2 mRNA (PMID 39012411)
- [the compound Chloride results in increased abundance of the compound] which results in increased expression of NKG7 mRNA (PMID 39012411)
- [Acetylcysteine co-treated with the compound] results in increased expression of NLRP3 mRNA (PMID 34711021)
- [the compound Chloride results in increased abundance of the compound] which results in increased expression of NLRP3 mRNA (PMID 34510229)
- [the compound Chloride results in increased abundance of the compound] which results in increased expression of NLRP3 protein (PMID 34510229, 35384154)
- the compound promotes the reaction [Dietary Fats results in increased expression of NLRP3 mRNA] (PMID 39142430)
- the compound promotes the reaction [Palmitic Acid results in increased expression of NLRP3 protein] (PMID 39142430)
- chrysin inhibits the reaction [the compound results in increased expression of NLRP3 mRNA] (PMID 37224935)
- galangin inhibits the reaction [[the compound Chloride results in increased abundance of the compound] which results in increased expression of NLRP3 protein] (PMID 35384154)
- icariin inhibits the reaction [the compound results in increased expression of NLRP3 mRNA] (PMID 39197519)
- [the compound Chloride results in increased abundance of the compound] which results in decreased expression of NME8 mRNA (PMID 39012411)
- [the compound Chloride results in increased abundance of the compound] which results in decreased expression of NOCT mRNA (PMID 39012411)
- [the compound Chloride results in increased abundance of the compound] which results in increased expression of NOS1 mRNA (PMID 39012411)
- carvacrol inhibits the reaction [the compound results in increased expression of NOS1 protein] (PMID 35316447)
- Melatonin inhibits the reaction [the compound results in increased expression of NOS1 mRNA] (PMID 16948784)
- [the compound Chloride results in increased abundance of the compound] which results in increased expression of NOS2 mRNA (PMID 37244046)
- [the compound Chloride results in increased abundance of the compound] which results in increased expression of NOS2 protein (PMID 37244046)
- Calcium Carbonate promotes the reaction [Cholecalciferol inhibits the reaction [[the compound Chloride results in increased abundance of the compound] which results in increased expression of NOS2 mRNA]] (PMID 37244046)
- Calcium Carbonate promotes the reaction [Cholecalciferol inhibits the reaction [[the compound Chloride results in increased abundance of the compound] which results in increased expression of NOS2 protein]] (PMID 37244046)
- carvacrol inhibits the reaction [the compound results in increased expression of NOS2 protein] (PMID 35316447)
- Cholecalciferol inhibits the reaction [[the compound Chloride results in increased abundance of the compound] which results in increased expression of NOS2 mRNA] (PMID 37244046)
- Cholecalciferol inhibits the reaction [[the compound Chloride results in increased abundance of the compound] which results in increased expression of NOS2 protein] (PMID 37244046)
- Melatonin inhibits the reaction [the compound affects the expression of NOS2 mRNA] (PMID 16948784)
- Nebivolol inhibits the reaction [the compound results in increased expression of NOS2 protein] (PMID 29408764)
- pinostrobin inhibits the reaction [the compound results in increased expression of NOS2 protein] (PMID 37342552)
- Quercetin inhibits the reaction [the compound results in increased expression of NOS2 protein] (PMID 16226777)
- [the compound co-treated with acetovanillone] results in increased expression of NOS3 protein (PMID 23703608)
- Nebivolol inhibits the reaction [the compound results in decreased expression of NOS3 protein] (PMID 29408764)
- Quercetin promotes the reaction [the compound results in increased expression of NOS3 mRNA] (PMID 16226777)
- Quercetin promotes the reaction [the compound results in increased expression of NOS3 protein] (PMID 16226777)
- [the compound Chloride results in increased abundance of the compound] which results in increased cleavage of NOTCH1 protein (PMID 30794693)
- N-(N-(3,5-difluorophenacetyl)alanyl)phenylglycine tert-butyl ester inhibits the reaction [[the compound Chloride results in increased abundance of the compound] which results in increased cleavage of NOTCH1 protein] (PMID 30794693)
- [the compound Chloride results in increased abundance of the compound] which results in decreased expression of NOVA1 mRNA (PMID 39012411)
- [the compound Chloride results in increased abundance of the compound] which results in increased expression of NOX1 mRNA (PMID 34558789)
- [the compound Chloride results in increased abundance of the compound] which results in increased expression of NPBWR1 mRNA (PMID 39012411)
- chrysin inhibits the reaction [the compound results in decreased expression of NPHS1 protein] (PMID 37224935)
- Gallic Acid inhibits the reaction [the compound results in increased expression of NPPA mRNA] (PMID 34237468)
- [the compound Chloride results in increased abundance of the compound] which results in increased expression of NPPB mRNA (PMID 39012411)
- Gallic Acid inhibits the reaction [the compound results in increased expression of NPPB mRNA] (PMID 34237468)
- [the compound Chloride results in increased abundance of the compound] which results in increased expression of NPTX2 mRNA (PMID 39012411)
- [the compound Chloride results in increased abundance of the compound] which results in increased expression of NPY mRNA (PMID 39012411)
- Ascorbic Acid promotes the reaction [the compound results in increased expression of NQO1 protein] (PMID 22008531)
- brusatol inhibits the reaction [[the compound Chloride results in increased abundance of the compound] which results in increased expression of NQO1 protein] (PMID 34695510)
- [the compound Chloride results in increased abundance of the compound] which results in decreased expression of NQO1 mRNA (PMID 32781062)
- [the compound Chloride results in increased abundance of the compound] which results in increased expression of NQO1 mRNA (PMID 30696534, 34695510)
- [the compound Chloride results in increased abundance of the compound] which results in increased expression of NQO1 protein (PMID 34695510)
- [the compound co-treated with bergenin] results in increased expression of NQO1 protein (PMID 37949422)
- [the compound co-treated with galangin] results in increased expression of NQO1 protein (PMID 35384154)
- chrysin inhibits the reaction [the compound results in decreased expression of NQO1 mRNA] (PMID 37224935)
- wogonin inhibits the reaction [[the compound Chloride results in increased abundance of the compound] which results in decreased expression of NQO1 mRNA] (PMID 32781062)
- [the compound Chloride results in increased abundance of the compound] which results in increased expression of NR1D2 mRNA (PMID 39012411)
- Decitabine inhibits the reaction [the compound results in decreased expression of NR1H3 mRNA] (PMID 28315714)
- GW 3965 promotes the reaction [Decitabine inhibits the reaction [the compound results in decreased expression of NR1H3 mRNA]] (PMID 28315714)
- [the compound Chloride results in increased abundance of the compound] which affects the expression of NR5A1 mRNA (PMID 31654709, 32497815)
- [the compound Chloride results in increased abundance of the compound] which results in decreased expression of NR5A1 protein (PMID 31654709, 32497815)
- [the compound Chloride results in increased abundance of the compound] which results in increased expression of NRAP mRNA (PMID 39012411)
- [the compound Chloride results in increased abundance of the compound] which results in decreased expression of NSG1 mRNA (PMID 39012411)
- [the compound Chloride results in increased abundance of the compound] which results in increased expression of NSMAF mRNA (PMID 39012411)
- [the compound Chloride results in increased abundance of the compound] which results in increased expression of NTM mRNA (PMID 39012411)
- [the compound Chloride results in increased abundance of the compound] which results in decreased expression of NTN4 mRNA (PMID 39012411)
- [the compound Chloride results in increased abundance of the compound] which results in increased expression of NUDT9 mRNA (PMID 39012411)
- [the compound Chloride results in increased abundance of the compound] which results in decreased expression of NUFIP2 mRNA (PMID 39012411)
- [the compound Chloride results in increased abundance of the compound] which results in decreased expression of OAT mRNA (PMID 39012411)
- [the compound Chloride results in increased abundance of the compound] which results in decreased expression of OCLN mRNA (PMID 31390532)
- [the compound Chloride results in increased abundance of the compound] which results in decreased expression of OCLN protein (PMID 31390532)
- Chlorogenic Acid inhibits the reaction [[the compound Chloride results in increased abundance of the compound] which results in decreased expression of OCLN mRNA] (PMID 31390532)

Compound: Cadmium (MeSH D002104)
